# TRIM64B
Type: protein
Organism: Homo sapiens
Identifier: A6NI03
Protein name: Tripartite motif-containing protein 64B

Curated causal relations that act on it:
- Ub:E2 (complex: E2 conjugating enzyme, Ubiquitin) up-regulates the activity of TRIM64B by ubiquitination.
  Evidence (PMID 34199813; Homo sapiens): The ubiquitination process is mediated sequentially by three classes of enzymes consisting of a Ub-activating enzyme E1, a Ub-conjugating enzyme E2, and a Ub ligase E3. Ub is first activated by E1 in an adenosine 5′-triphosphate (ATP)-dependent manner t